Text mining of the figure suggests these Homo sapiens genes: AKT3, SIM1, PIK3CA, CRTC2, PIK3CD, PIK3CG, PIK3R3, PIK3CB, AKT1, PIK3R5, AKT2, KHDRBS2, MCC, PIK3R4, PIK3R6

Caption: A model for the interference of Akt with PtdIns4,5P2 and TORC2 signaling. In physiological conditions (a), regulatory complexes at the MCC/eisosomes and MCT/TORC2 microdomains regulate PM PtdIns4,5P2 and sphingolipid levels, respectively, in a coordinated way. PM Stress or lipid misbalance cause Slm1 to shift between compartments and bring Ypk1 in proximity to its activating kinases, turning on the TORC2 pathway. When mammalian p110α and Akt1 are co-expressed in yeast (b), PM pools of PtdIns4,5P2 are converted into PtdIns3,4,5P3 by PI3K activity, bringing Akt in proximity with PDK-like Pkh kinases and TORC2. Thus Akt takes over the role of Ypk short-circuiting TORC2 signaling and leading to enhanced PtdIns4,5P2 and phosphoinositide-dependent signaling for membrane growth inwards and actin-supported cell wall deposition. Artificial overproduction of Slm1 (c) leads to similar effects, probably by enhancing its presence at the MCT and biasing Ypk signaling towards a PtdIns4,5P2-dependent response uncoupled from physiological TORC2 modulation.
Paper: Heterologous mammalian Akt disrupts plasma membrane homeostasis by taking over TORC2 signaling in Saccharomyces cerevisiae. Isabel Rodríguez-Escudero, et al. Sci Rep. 2018;8:7732. PMC5955888, F8
Pathway figure: Interference of Akt with PtdIns4,5P2 and TORC2 signaling
